plumbagin
Onchocerca volvulus, Comparative Toxicogenomics Database, MeSH C014758

Plumbagin results in increased expression of mRNA:
- GST-3 (PMID 10960169)
